NEK1 (Homo sapiens): relations recorded in PhosphoSitePlus

NEK1 controls phosphorylation of ME1 [PMID 22499340, 22617229, 22673903, 24719451, 27251275, 31735643 and 2 more]; NDC80 [PMID 12386167, 18297113, 21832156, 24662830, 26595804, 27764815]; RAD54L [PMID 27264870]; VDAC1 [PMID 19158487, 20230784, 25545271]; VHL [PMID 23255108].
NEK1 has its phosphorylation controlled by TLK1 [PMID 28426283, 30928383, 35366279].